SPO77 (SGD:S000004333)
GO-CAM causal activity model. Organism: Saccharomyces cerevisiae S288C.

Annotated activities:
- SPO77 acts in ascospore wall assembly [mutant phenotype: PMID 15590821]
- SPO77 has no recorded molecular function [no data found: GO_REF:0000015]
- SPO77 acts in positive regulation of ascospore-type prospore membrane formation [mutant phenotype: PMID 27182947]
- SPO77 acts in ascospore formation [mutant phenotype: PMID 11470404]
Other statements:
- SPO77 (located in cytoplasm) [direct assay: PMID 15590821]